Organism: Homo sapiens

Subunits
Hsp90 co-chaperone Cdc37 (CDC37, UniProt Q16543). Co-chaperone that binds to numerous kinases and promotes their interaction with the Hsp90 complex, resulting in stabilization and promotion of their activity
Heat shock protein HSP 90-alpha (HSP90AA1, UniProt P07900). Molecular chaperone that promotes the maturation, structural maintenance and proper regulation of specific target proteins involved for instance in cell cycle control and signal transduction. Undergoes a functional cycle that is linked to its ATPase activity which is essential for its chaperone activity. This cycle probably induces conformational changes in the client proteins, thereby causing their activation. Interacts dynamically with various co-chaperones that modulate its substrate recognition, ATPase cycle and chaperone function (PubMed:11274138, PubMed:15577939, PubMed:15937123, PubMed:27353360, PubMed:29127155). Engages with a range of client protein classes via its interaction with various co-chaperone proteins or complexes, that act as adapters, simultaneously able to interact with the specific client and the central chaperone itself (PubMed:29127155). Recruitment of ATP and co-chaperone followed by client protein forms a functional chaperone. After the completion of the chaperoning process, properly folded client protein and co-chaperone leave HSP90 in an ADP-bound partially open conformation and finally, ADP is released from HSP90 which acquires an open conformation for the next cycle (PubMed:27295069, PubMed:26991466). Apart from its chaperone activity, it also plays a role in the regulation of the transcription machinery. HSP90 and its co-chaperones modulate transcription at least at three different levels (PubMed:25973397). In the first place, they alter the steady-state levels of certain transcription factors in response to various physiological cues(PubMed:25973397). Second, they modulate the activity of certain epigenetic modifiers, such as histone deacetylases or DNA methyl transferases, and thereby respond to the change in the environment (PubMed:25973397). Third, they participate in the eviction of histones from the promoter region of certain genes and thereby turn on gene expression (PubMed:25973397). Binds bacterial lipopolysaccharide (LPS) and mediates LPS-induced inflammatory response, including TNF secretion by monocytes (PubMed:11276205). Antagonizes STUB1-mediated inhibition of TGF-beta signaling via inhibition of STUB1-mediated SMAD3 ubiquitination and degradation (PubMed:24613385).
Heat shock protein HSP 90-beta (HSP90AB1, UniProt P08238). Molecular chaperone that promotes the maturation, structural maintenance and proper regulation of specific target proteins involved for instance in cell cycle control and signal transduction. Undergoes a functional cycle that is linked to its ATPase activity. This cycle probably induces conformational changes in the client proteins, thereby causing their activation. Interacts dynamically with various co-chaperones that modulate its substrate recognition, ATPase cycle and chaperone function.
Inhibitor of nuclear factor kappa-B kinase subunit beta (IKBKB, UniProt O14920), EC 2.7.11.10. Acts as part of the IKK complex in the conventional pathway of NF-kappa-B activation and phosphorylates inhibitors of NF-kappa-B thus leading to the dissociation of the inhibitor/NF- kappa-B complex and ultimately the degradation of the inhibitor. Also phosphorylates NCOA3
Cell cycle and apoptosis regulator protein 2 (CCAR2, UniProt Q8N163). Core component of the DBIRD complex, a multiprotein complex that acts at the interface between core mRNP particles and RNA polymerase II (RNAPII) and integrates transcript elongation with the regulation of alternative splicing: the DBIRD complex affects local transcript elongation rates and alternative splicing of a large set of exons embedded in (A + T)-rich DNA regions. Inhibits SIRT1 deacetylase activity leading to increasing levels of p53/TP53 acetylation and p53-mediated apoptosis. Inhibits SUV39H1 methyltransferase activity. As part of a histone H3-specific methyltransferase complex may mediate ligand-dependent transcriptional activation by nuclear hormone receptors. Plays a critical role in maintaining genomic stability and cellular integrity following UV-induced genotoxic stress. Regulates the circadian expression of the core clock components NR1D1 and ARNTL/BMAL1. Enhances the transcriptional repressor activity of NR1D1 through stabilization of NR1D1 protein levels by preventing its ubiquitination and subsequent degradation.

Enzyme or complex: IKBKB-CDC37-KIAA1967-HSP90AB1-HSP90AA1 complex